Protein: P2rx7 (purinergic receptor P2X 7)
Species: Rattus norvegicus
Database: PhosphoSitePlus regulatory sites
Protein type: Channel, ligand-gated; Membrane protein, integral; Membrane protein, multi-pass; Receptor, misc.
UniProt: Q64663

Modified sites with a known effect (2):
- Y343 phosphorylation: YIGSTLSyFGLATVC | domain P2X_receptor; TM | function: activity, induced | process: cytoskeletal reorganization | PMID 11707406
- Y550 phosphorylation: SKLRHCAyRSYATWR | domain P2RX7_C | process: cytoskeletal reorganization | PMID 11707406
